Organism: Polaromonas sp. (strain JS666 / ATCC BAA-500)

Sub-pathway: phosphatidylethanolamine from CDP-diacylglycerol
Step 2 of 2: Phosphatidylserine decarboxylase proenzyme, gene psd (Bpro_4870), UniProt Q121P6, EC 4.1.1.65
  a 1,2-diacyl-sn-glycero-3-phospho-L-serine + H(+) = a 1,2-diacyl-sn-glycero-3-phosphoethanolamine + CO2 [RHEA:20828]
  Cofactors: pyruvate
  Location: Cell membrane; Peripheral membrane protein
  Evidence for the pathway: by sequence model

Pathway: phosphatidylethanolamine biosynthesis (phospholipid metabolism) in Polaromonas sp. (strain JS666 / ATCC BAA-500).
